Pathway: chitin degradation
Organism: Escherichia coli (strain K12 / MC4100 / BW2952)

Class: Glycan degradation

Member: Chitooligosaccharide deacetylase, gene chbG (BWG_1546), UniProt C4ZZ89, EC 3.5.1.105
  N,N'-diacetylchitobiose + H2O = N-acetyl-beta-D-glucosaminyl-(1->4)-D-glucosamine + acetate [RHEA:27469]
  diacetylchitobiose-6'-phosphate + H2O = N'-monoacetylchitobiose-6'-phosphate + acetate [RHEA:35083]
  Cofactors: Mg(2+)
  Location: Cytoplasm
  Function: Involved in the degradation of chitin. ChbG is essential for growth on the acetylated chitooligosaccharides chitobiose and chitotriose but is dispensable for growth on cellobiose and chitosan dimer, the deacetylated form of chitobiose. Deacetylation of chitobiose-6-P and chitotriose-6-P is necessary for both the activation of the chb promoter by the regulatory protein ChbR and the hydrolysis of phosphorylated beta-glucosides by the phospho-beta-glucosidase ChbF. Catalyzes the removal of only one acetyl group from chitobiose-6-P to yield monoacetylchitobiose-6-P, the inducer of ChbR and the substrate of ChbF.
  Evidence for the pathway: by sequence model
